Caption: Tumor suppressive and normal tissue protective potential of CDK4/6 inhibitors. CDK4/6 inhibitors activate RB/E2F signaling pathway and targets cell cycle machinery and induces apoptosis and cellular senescence. Additionally, CDK4/6 inhibitors involved maintaining genome stability by DNA repair mechanisms via RB dependent mechanism. CDK4/6 inhibition induces anti-tumor immunity and offers vital organ/cell protection, differentiation and myogenesis against cancer therapy induced toxicity.
Paper: CDK4/6 inhibition protects normal cells against cancer therapy-induced damage. Ettickan Boopathi, et al. Transl Cancer Res. ;9(2):405-408. PMC7236812, F2
Pathway figure: Tumor suppressive and normal tissue protective potential of CDK4/6 inhibitors
